RHEA:40259: (2E)-hexadecenedioyl-CoA + H2O = (3S)-hydroxyhexadecanedioyl-CoA

Left side:
- (2E)-hexadecenedioyl-CoA [(2E)-hexadecenedioyl-CoA(5−)]: CHEBI:77075; formula C37H57N7O19P3S, charge -5; SMILES CC(C)(COP(=O)([O-])OP(=O)([O-])OC[C@H]1O[C@@H](n2cnc3c(N)ncnc32)[C@H](O)[C@@H]1OP(=O)([O-])[O-])[C@@H](O)C(=O)NCCC(=O)NCCSC(=O)/C=C/CCCCCCCCCCCCC(=O)[O-]
- H2O [water]: CHEBI:15377; formula H2O, charge 0; SMILES O
Right side:
- (3S)-hydroxyhexadecanedioyl-CoA [(3S)-hydroxyhexadecanedioyl-CoA(5−)]: CHEBI:77080; formula C37H59N7O20P3S, charge -5; SMILES CC(C)(COP(=O)([O-])OP(=O)([O-])OC[C@H]1O[C@@H](n2cnc3c(N)ncnc32)[C@H](O)[C@@H]1OP(=O)([O-])[O-])[C@@H](O)C(=O)NCCC(=O)NCCSC(=O)C[C@@H](O)CCCCCCCCCCCCC(=O)[O-]
Reaction SMILES (left to right): CC(C)(COP(=O)([O-])OP(=O)([O-])OC[C@H]1O[C@@H](N2C=NC3=C2N=CN=C3N)[C@H](O)[C@@H]1OP(=O)([O-])[O-])[C@@H](O)C(=O)NCCC(=O)NCCSC(=O)/C=C/CCCCCCCCCCCCC(=O)[O-].[H]O[H]>>CC(C)(COP(=O)([O-])OP(=O)([O-])OC[C@H]1O[C@@H](N2C=NC3=C2N=CN=C3N)[C@H](O)[C@@H]1OP(=O)([O-])[O-])[C@@H](O)C(=O)NCCC(=O)NCCSC(=O)C[C@@H](O)CCCCCCCCCCCCC(=O)[O-]
Status: approved, chemically balanced.

Enzymes curated in Swiss-Prot (6 proteins, 6 organisms):
- Homo sapiens (Human): EHHADH, Peroxisomal bifunctional enzyme (Q08426; physiological direction left-to-right; experimental; PMID:15060085)
- Cavia porcellus (Guinea pig): EHHADH, Peroxisomal bifunctional enzyme (P55100; physiological direction left-to-right; by similarity)
- Danio rerio (Zebrafish) (Brachydanio rerio): ehhadh, Peroxisomal bifunctional enzyme (Q6NYL3; physiological direction left-to-right; by similarity)
- Mus musculus (Mouse): Ehhadh, Peroxisomal bifunctional enzyme (Q9DBM2; physiological direction left-to-right; by similarity)
- Pongo abelii (Sumatran orangutan) (Pongo pygmaeus abelii): EHHADH, Peroxisomal bifunctional enzyme (Q5R5M8; physiological direction left-to-right; by similarity)
- Rattus norvegicus (Rat): Ehhadh, Peroxisomal bifunctional enzyme (P07896; physiological direction left-to-right; by similarity)

Literature: PMID:15060085
